Relations of Homo sapiens SLC6A9 in Comparative Toxicogenomics Database, through Pathway Commons
Gene-to-gene relations here were derived automatically, often by joining two papers through a shared chemical. They need not mean that one gene acts on the other.

SLC6A9 has its expression controlled by TGFB1 [PMID 30165855].
SLC6A9 is affected by 17beta-estradiol [PMID 30165855]; 8-Br-cAMP [PMID 20147733]; Aflatoxin B2 alpha [PMID 30157460]; Arsenic [PMID 25304211]; Arsenic Trioxide [PMID 27829220]; BKM120 [PMID 36139627]; Copper [PMID 24690739]; N(alpha)-methyl-L-tryptophan [PMID 31054353]; S-(1,2-dichlorovinyl)-L-cysteine [PMID 33725128]; Vanadium [PMID 19000753]; adefovir pivoxil [PMID 25596134]; aflatoxin B1 [PMID 30157460]; aristolochic acid A [PMID 33212167]; benzo[a]pyrene [PMID 17690111, 22316170, 26001963, 30157460]; birabresib [PMID 35486664]; bisphenol A [PMID 26982218, 29275510, 32145629, 34585602]; butan-1-ol [PMID 29432896]; cadmium dichloride [PMID 25596134, 33453195]; cannabidiol [PMID 21542829, 31518892]; chloroacetaldehyde [PMID 25596134]; cidofovir anhydrous [PMID 25596134]; cisplatin [PMID 25596134, 27392435]; clodronic acid [PMID 25596134]; cyclosporin A [PMID 25596134]; dexamethasone [PMID 25047013].
SLC6A9 is affected by diazinon [PMID 22964155]; dibenzo[a,l]pyrene [PMID 17690111]; dioxygen [PMID 25596134]; disodium selenite [PMID 24383545]; disulfiram [PMID 24690739]; doxorubicin [PMID 29803840]; endosulfan [PMID 29391264, 30090376]; enniatin [PMID 36016515]; ethanol [PMID 29432896]; fenofibrate [PMID 25596134]; ibuprofen [PMID 25596134]; ifosfamide [PMID 25596134]; iron dichloride [PMID 35984750]; mono(2-ethylhexyl) phthalate [PMID 36695872]; nobiletin [PMID 23321314]; paracetamol [PMID 26690555, 29067470]; perfluorononanoic acid [PMID 32588087]; perfluorooctane-1-sulfonic acid [PMID 36864359]; perfluorooctanoic acid [PMID 37302725]; rifampicin [PMID 27199754]; rotenone [PMID 29955902]; silicon dioxide [PMID 25351596, 25895662]; sodium arsenite [PMID 29301061, 29361514, 31170414, 34032870]; sotorasib [PMID 36139627]; sunitinib [PMID 31533062].
SLC6A9 is affected by thapsigargin [PMID 22378314]; titanium dioxide [PMID 34973136]; trametinib [PMID 36139627]; tris(2-butoxyethyl) phosphate [PMID 29024780]; tunicamycin [PMID 22378314, 29453283]; urethane [PMID 28818685].